Reaction class: C1b-C2b:*-*:C1a+C2y-C1a+C2y; N2x-N1y:*-C1a:C1y+C2y-C1y+C2y
KEGG reaction class RC02281 (atom-type changes at the reaction centre, the different atoms and the matched atoms)

Substrate-product pairs:
2-Ethylidene-1,5-dimethyl-3,3-diphenylpyrrolidine / 2-Ethyl-5-methyl-3,3-diphenyl-1-pyrroline

Reactions:
2-Ethylidene-1,5-dimethyl-3,3-diphenylpyrrolidine <=> 2-Ethyl-5-methyl-3,3-diphenyl-1-pyrroline (R08340)

Pathways:
Drug metabolism - cytochrome P450 (rn00982)

Orthologs:
cytochrome P450 family 3 subfamily A4 [EC:1.14.13.32 1.14.14.55 1.14.14.56 1.14.14.57 1.14.14.73 1.14.14.-] (K17689)
